Reactions of the proline metabolic pathway
Substrate channeling in proline metabolism. Benjamin W. Arentson, et al. Front Biosci. ;17:375-388. PMC3342669, F1

Reactions of the proline metabolic pathway. In the catabolic pathway, proline is converted to glutamate via a four electron oxidation process. Proline dehydrogenase (PRODH) performs the first oxidative step, resulting in the intermediate pyrroline-5-carboxylate (P5C). P5C is subsequently hydrolyzed to glutamic semialdehyde (GSA), which is then further oxidized by P5C dehydrogenase (P5CDH) to generate glutamate. In Gram-negative bacteria, PRODH and P5CDH are fused together on a bifunctional enzyme called proline utilization A (PutA). Proline anabolism begins with phosphorylation of glutamate by gamma-glutamyl kinase (GK) to generate gamma-glutamyl phosphate (gamma-GP). gamma-GP is reduced by gamma-glutamyl phosphate reductase (GPR) to GSA, which cyclizes to form P5C. P5C is then reduced to proline via pyrroline-5-carboxylate reductase (P5CR). In higher eukaryotes such as plants and animals, GPR and GK are fused together in the bifunctional enzyme pyrroline-5-carboxylate synthase (P5CS).
